Copper (part 1 of 5)
Mus musculus, Comparative Toxicogenomics Database, MeSH D003300

Copper results in increased expression of mRNA:
- Abca2, Amot, Apc, Aplp1, Atp13a2, Capza2, Csde1, Dnajb6, Dnajc10, Dynlt3, Eif3e, Eif3m, Eif5, Epb41l2, Fth1, G3bp2, Ghitm, Hdlbp, Hectd3, Hfe, Hnrnpa2b1, Hspa1b, Hspa8, Hspb1, Hsph1, Kbtbd2, Kif5b, Larp4b, Matr3, Mdm2, Msn, Mt2, Myl9, Nat8l, Pafah1b1, Pgrmc1, Rab10, Rab7, Rars1, Rnf13, Rufy3, Rundc3a, Scarb2, Set, Slc32a1, Slc37a3, Sod3, Sparc, Tbl1xr1, Thbs1, Tjp1, Tmem158, Tsen34, Tut7, Uba52, Ube2w, Usp1, Xrn2, Zfand5 (PMID 16629173)
- Alas2, Ccng1, Cdc20, Cenpq, Cks1b, Cldn1, Cyp7b1, Enpp3, Gdpd3, Glo1, H19, H1f2, Laptm4b, Mad2l1, Ndc1, Ndrg1, Pttg1, Rad51, Serpina3k, Shcbp1, Slc37a2, Smc2, Smc4, Trip13 (PMID 17205981)
- Abhd15, C1qtnf4, Tab2 (PMID 18579281)
- Ccs1, Mt1, Sod1 (PMID 14627437)
- Cxcl2, Tnf (PMID 21765606)
- Cyp1a1, Hmox1 (PMID 15297030)
- Ccnd1 (PMID 18245776)
- Nqo1 (PMID 18752316)
- Slc40a1 (PMID 20016736)

Copper results in decreased expression of mRNA:
- Aacs, Acly, Adi1, Alas1, Amacr, Ankrd33b, Cyp2c37, Cyp2c68, Cyp51, Cyp7a1, Dbp, Deptor, Dpys, Egfr, Elovl6, Esco1, Fabp5, Fasn, Fdft1, Fdps, Gck, Hmgcr, Hmgcs1, Idi1, Ivns1abp, Jun, Kif5b, Ldlr, Lpin1, Lss, Msmo1, Mvd, Phlda1, Ppara, Riok3, Slc26a1, Sqle, Srebf1, Thrsp, Upp2, Usp2 (PMID 17205981)
- Abhd15, Lypd6b, Prr9 (PMID 18579281)
- Gsta1, Nqo1 (PMID 16243960)
- Rad18, Top3a (PMID 22641096)
- Lrp1 (PMID 30923833)
- Mt1 (PMID 25007851)
- Slc5a1 (PMID 9512726)

Copper results in decreased expression of protein:
- Arhgdia, Arhgdib, Fdps, Galk1, Gnai2, Impa1, Ldha, Mdh1, Otub1, Ppia, Strap, Ywhag (PMID 23882024)
- Hnrnpab, Prpf3, Ptbp1, Sfpq, Snrpa, Snrpc, Snrpd2, Snrpg, Srsf3, Srsf5 (PMID 21146535)
- Atp5f1a, Slc6a3, Mfn1, Ndufa10, Tgfb1, Th (PMID 37717680)
- Commd1, Grin1, Shank2, Shank3 (PMID 25007851)
- Bcl2, Bdnf (PMID 34676557)
- Lrp1 (PMID 27122238)

Copper results in increased expression of protein:
- Ddx21, Hnrnpa1, Hnrnpc, Hnrnpdl, Hnrnpf, Hnrnph1, Khdrbs1, Pabpn1, Pcbp1, Pcbp2, Ppia, Rbm28, Snrpa1, Snrpb, Snrpe, Snrpf, Syncrip, Tardbp, U2af1 (PMID 21146535)
- Gclm, Hmox1, Prdx1, Rplp0 (PMID 23882024)
- Il1b, Il6, Tnf (PMID 37717680)
- Mt1, Mt2 (PMID 17205981)
- App (PMID 16886094)
- Bax (PMID 34676557)
- Ccnd1 (PMID 18245776)
- Nqo1 (PMID 18752316)
- Slc40a1 (PMID 20016736)
- Vegfa (PMID 17339407)

Copper analog results in increased expression of protein:
- Esd, Gclm, Glud1, Hmox1, Ndufs3, Prdx1, Uqcrc1 (PMID 23882024)
- Apaf1, Bax, Casp8, Fas, Nos2 (PMID 22000994)

Copper affects the localization of protein:
- Hnrnpa2b1, Hnrnpa3, Hnrnpu (PMID 21146535)
- Atox1 (PMID 18977292)
- Atp7a (PMID 20671235)
- Atp7b (PMID 11157799)

Copper deficiency results in increased expression of protein:
- Cybrd1, Epas1, Slc11a2, Slc40a1 (PMID 23555700)
- Ccs (PMID 19815072)

Copper results in increased activity of protein:
- Cryz, Gsta2 (PMID 15297030)
- Gsta1, Nqo1 (PMID 16243960)
- Eif2ak2 (PMID 25159668)

Copper results in increased secretion of protein:
- Ccl5, Il12b, Il1a, Lcn2 (PMID 19635393)

Copper results in increased expression of:
- Atf4, Ddit3 (PMID 25159668)
- Vegfa (PMID 17327471)

Copper analog results in decreased phosphorylation of protein:
- Akt1, Bad (PMID 22000994)

Copper analog results in decreased expression of protein:
- Bcl2, Pik3ca (PMID 22000994)

Copper analog results in increased cleavage of protein:
- Bid, Casp3 (PMID 22000994)

Copper analog results in decreased activity of protein:
- Cat, Gsr (PMID 22000994)

Copper deficiency results in increased expression of mRNA:
- Cybrd1, Slc40a1 (PMID 23555700)

Copper affects the expression of mRNA:
- Hamp, Slc40a1 (PMID 16614410)

Copper deficiency results in decreased expression of protein:
- Icam1, Mki67 (PMID 24013775)

Copper results in decreased secretion of protein:
- Ppia, Sparc (PMID 19635393)

Copper analog results in increased activity of protein:
- Casp9 (PMID 22000994)

Copper deficiency affects the activity of protein:
- mt-Co2 (PMID 19845829)

Copper deficiency results in decreased expression of protein modified form:
- Cp (PMID 21355016)

Copper results in decreased phosphorylation of protein:
- Creb1 (PMID 34676557)

Copper results in increased stability of protein:
- Cyp1a1 (PMID 16093525)

Copper results in decreased activity of protein:
- Eif2ak1 (PMID 17689536)

Copper results in increased phosphorylation of protein:
- Fyn (PMID 21172064)

Copper deficiency results in decreased expression of mRNA:
- Hamp (PMID 23555700)

Copper affects the splicing of mRNA:
- Hnrnpa2b1 (PMID 21146535)

Copper results in increased expression of mRNA alternative form:
- Hnrnpa2b1 (PMID 21146535)

Copper results in increased expression of protein alternative form:
- Hnrnpa2b1 (PMID 21146535)

Copper results in increased activity of promoter:
- Mt1 (PMID 14576086)

Copper results in increased localization of protein:
- Nfe2l2 (PMID 34676557)

Copper binds to protein:
- Prnp (PMID 16698781)

Copper results in increased transport of protein:
- Prnp (PMID 21172064)

Copper results in increased uptake of protein:
- Prnp (PMID 17155929)

Copper deficiency results in increased expression of mRNA alternative form:
- Slc11a2 (PMID 23555700)

Copper deficiency results in increased degradation of protein:
- Slc31a2 (PMID 20930109)

Copper affects the expression of protein:
- Slc40a1 (PMID 16614410)

Copper deficiency results in decreased secretion of protein modified form:
- Trh (PMID 19815072)

Interactions in context:
- [ATP7A gene mutant form results in increased abundance of Copper] which results in increased expression of ABCC5 mRNA (PMID 15467011)
- MT1 affects the reaction [Copper results in increased expression of ABCC5 mRNA] (PMID 16629173)
- MT2 affects the reaction [Copper results in increased expression of ABCC5 mRNA] (PMID 16629173)
- [ATP7A gene mutant form results in increased abundance of Copper] which results in increased expression of ABI1 mRNA (PMID 15467011)
- Clioquinol inhibits the reaction [[Copper co-treated with Cholesterol] results in increased activity of ACHE protein] (PMID 25856695)
- [Copper co-treated with Cholesterol] results in increased activity of ACHE protein (PMID 25856695)
- [ATP7A gene mutant form results in increased abundance of Copper] which results in increased expression of ACTA2 mRNA (PMID 15467011)
- [ATP7A gene mutant form results in increased abundance of Copper] which results in decreased expression of ACTR2 mRNA (PMID 15467011)
- [ATP7A gene mutant form results in increased abundance of Copper] which results in increased expression of ADD3 mRNA (PMID 15467011)
- [ATP7A gene mutant form results in increased abundance of Copper] which results in increased expression of ADGRE5 mRNA (PMID 15467011)
- [ATP7A gene mutant form results in increased abundance of Copper] which results in increased expression of ADGRL2 mRNA (PMID 15467011)
- [ATP7A gene mutant form results in increased abundance of Copper] which results in decreased expression of ADRA1B mRNA (PMID 15467011)
- [ATP7A gene mutant form results in increased abundance of Copper] which results in decreased expression of AFMID mRNA (PMID 15467011)
- AGT protein modified form results in decreased abundance of Copper (PMID 22753205)
- Copper results in increased activity of [AHR protein binds to ARNT protein] (PMID 16093525)
- [Copper Sulfate results in increased abundance of Copper] which results in increased expression of AIF1 protein (PMID 36775208)
- [ATP7A gene mutant form results in increased abundance of Copper] which results in increased expression of AIF1L mRNA (PMID 15467011)
- [ATP7A gene mutant form results in increased abundance of Copper] which results in increased expression of ALDH1A1 mRNA (PMID 15467011)
- [ATP7A gene mutant form results in increased abundance of Copper] which results in increased expression of ALKBH5 mRNA (PMID 15467011)
- [ATP7A gene mutant form results in increased abundance of Copper] which results in increased expression of ANKRD44 mRNA (PMID 15467011)
- MT1 affects the reaction [Copper results in increased expression of ANXA5 mRNA] (PMID 16629173)
- MT2 affects the reaction [Copper results in increased expression of ANXA5 mRNA] (PMID 16629173)
- [ATP7A gene mutant form results in increased abundance of Copper] which results in increased expression of ANXA6 mRNA (PMID 15467011)
- [ATP7A gene mutant form results in increased abundance of Copper] which results in decreased expression of APCS mRNA (PMID 15467011)
- [APLP2 protein co-treated with Copper] results in decreased degradation of GPC1 protein modified form (PMID 15677459)
- [ATP7A gene mutant form results in increased abundance of Copper] which results in increased expression of APLP2 mRNA (PMID 15467011)
- APOE gene mutant form results in increased uptake of Copper (PMID 25749341)
- [APP gene mutant form co-treated with PSEN1 gene mutant form] results in increased abundance of Copper (PMID 23541064)
- [APP protein co-treated with Copper] results in decreased degradation of GPC1 protein modified form (PMID 15677459)
- [APP protein co-treated with Copper] results in increased degradation of GPC1 protein modified form (PMID 15677459)
- APP protein results in decreased abundance of Copper (PMID 12611883)
- APP protein results in increased secretion of Copper (PMID 16866297)
- [ATP7A gene mutant form results in increased abundance of Copper] which results in increased expression of APP mRNA (PMID 15467011)
- [Copper co-treated with Cholesterol] results in increased expression of APP mRNA (PMID 17134702)
- Copper inhibits the reaction [APP protein modified form results in increased phosphorylation of SYK protein] (PMID 27122238)
- Copper promotes the reaction [APP protein modified form results in increased expression of and results in increased secretion of IL1B protein] (PMID 27122238)
- Copper promotes the reaction [APP protein modified form results in increased expression of and results in increased secretion of IL6 protein] (PMID 27122238)
- Copper promotes the reaction [APP protein modified form results in increased expression of and results in increased secretion of TNF protein] (PMID 27122238)
- Copper promotes the reaction [[PSEN1 gene mutant form co-treated with APP gene mutant form co-treated with MAPT gene mutant form] results in decreased expression of CPLX1 protein] (PMID 25352456)
- Copper promotes the reaction [[PSEN1 gene mutant form co-treated with APP gene mutant form co-treated with MAPT gene mutant form] results in decreased expression of CPLX2 protein] (PMID 25352456)
- [ATP7A gene mutant form results in increased abundance of Copper] which results in decreased expression of APRT mRNA (PMID 15467011)
- [ATP7A gene mutant form results in increased abundance of Copper] which results in increased expression of AQP1 mRNA (PMID 15467011)
- [ATP7A gene mutant form results in increased abundance of Copper] which results in increased expression of ARID1B mRNA (PMID 15467011)
- [ATP7A gene mutant form results in increased abundance of Copper] which results in decreased expression of ARL10 mRNA (PMID 15467011)
- [ATP7A gene mutant form results in increased abundance of Copper] which results in increased expression of ARL4C mRNA (PMID 15467011)
- [ATP7A gene mutant form results in increased abundance of Copper] which results in increased expression of ARRDC3 mRNA (PMID 15467011)
- [ATP7A gene mutant form results in increased abundance of Copper] which results in increased expression of ARXES1 mRNA (PMID 15467011)
- [[cupric chloride results in increased abundance of Copper] co-treated with [zinc chloride results in increased abundance of Zinc]] results in increased phosphorylation of ATF2 protein (PMID 30768131)
- pyrazolanthrone inhibits the reaction [[[cupric chloride results in increased abundance of Copper] co-treated with [zinc chloride results in increased abundance of Zinc]] results in increased phosphorylation of ATF2 protein] (PMID 30768131)
- [Copper Sulfate results in increased abundance of Copper] which results in increased expression of ATG3 mRNA (PMID 31491480)
- [Copper Sulfate results in increased abundance of Copper] which results in increased expression of ATG5 mRNA (PMID 31491480)
- [Copper Sulfate results in increased abundance of Copper] which results in increased expression of ATG5 protein (PMID 31491480)
- [ATP7A gene mutant form results in increased abundance of Copper] which results in increased expression of ATL2 mRNA (PMID 15467011)
- ATOX1 protein affects the reaction [[bathocuproine sulfonate results in decreased abundance of Copper] which results in decreased expression of SLC31A2 mRNA] (PMID 20194531)
- ATOX1 protein affects the reaction [[bathocuproine sulfonate results in decreased abundance of Copper] which results in decreased expression of SLC31A2 protein] (PMID 20194531)
- ATOX1 protein affects the reaction [Copper results in increased expression of SLC31A2 mRNA] (PMID 20194531)
- ATOX1 protein affects the reaction [Copper results in increased expression of SLC31A2 protein] (PMID 20194531)
- ATOX1 protein promotes the reaction [Copper results in increased expression of CCND1 protein] (PMID 18245776)
- ATOX1 protein results in decreased abundance of Copper (PMID 22753205)
- Copper affects the localization of and results in increased activity of ATOX1 protein (PMID 18245776)
- [Copper co-treated with ATOX1 protein] results in increased activity of SOD3 protein (PMID 18977292)
- Copper promotes the reaction [ATOX1 protein binds to CCND1 promoter] (PMID 18245776)
- Copper promotes the reaction [ATOX1 protein binds to SOD3 promoter] (PMID 18977292)
- [Copper promotes the reaction [ATOX1 protein binds to SOD3 promoter]] which results in increased expression of SOD3 mRNA (PMID 18977292)
- [Copper promotes the reaction [ATOX1 protein binds to SOD3 promoter]] which results in increased expression of SOD3 protein (PMID 18977292)
- [ATP7A gene mutant form results in increased abundance of Copper] which results in increased expression of ATP11A mRNA (PMID 15467011)
- [ATP7A gene mutant form results in increased abundance of Copper] which results in increased expression of ATP1B1 mRNA (PMID 15467011)
- MT1 affects the reaction [Copper results in increased expression of ATP5PB mRNA] (PMID 16629173)
- MT2 affects the reaction [Copper results in increased expression of ATP5PB mRNA] (PMID 16629173)
- MT1 affects the reaction [Copper results in increased expression of ATP6AP2 mRNA] (PMID 16629173)
- MT2 affects the reaction [Copper results in increased expression of ATP6AP2 mRNA] (PMID 16629173)
- [ATP7A gene mutant form results in increased abundance of Copper] which results in increased expression of ATP6V0D1 mRNA (PMID 15467011)
- ATP7A gene mutant form affects the localization of Copper (PMID 17483305)
- [ATP7A gene mutant form co-treated with Iron deficiency] results in increased uptake of Copper (PMID 23776592)
- ATP7A gene mutant form results in decreased abundance of Copper (PMID 23776592)
- ATP7A gene mutant form results in increased abundance of Copper (PMID 15467011)
- [ATP7A gene mutant form results in increased abundance of Copper] which results in decreased expression of BNIP3 mRNA (PMID 15467011)
- [ATP7A gene mutant form results in increased abundance of Copper] which results in decreased expression of BZW2 mRNA (PMID 15467011)
- [ATP7A gene mutant form results in increased abundance of Copper] which results in decreased expression of CCND1 mRNA (PMID 15467011)
- [ATP7A gene mutant form results in increased abundance of Copper] which results in decreased expression of CCNG1 mRNA (PMID 15467011)
- [ATP7A gene mutant form results in increased abundance of Copper] which results in decreased expression of CCT2 mRNA (PMID 15467011)
- [ATP7A gene mutant form results in increased abundance of Copper] which results in decreased expression of CCT5 mRNA (PMID 15467011)
- [ATP7A gene mutant form results in increased abundance of Copper] which results in decreased expression of CD9 mRNA (PMID 15467011)
- [ATP7A gene mutant form results in increased abundance of Copper] which results in decreased expression of CDK1 mRNA (PMID 15467011)
- [ATP7A gene mutant form results in increased abundance of Copper] which results in decreased expression of CHRNB1 mRNA (PMID 15467011)
- [ATP7A gene mutant form results in increased abundance of Copper] which results in decreased expression of CKS1B mRNA (PMID 15467011)
- [ATP7A gene mutant form results in increased abundance of Copper] which results in decreased expression of CLCA2 mRNA (PMID 15467011)
- [ATP7A gene mutant form results in increased abundance of Copper] which results in decreased expression of CLDN3 mRNA (PMID 15467011)
- [ATP7A gene mutant form results in increased abundance of Copper] which results in decreased expression of CLDN6 mRNA (PMID 15467011)
- [ATP7A gene mutant form results in increased abundance of Copper] which results in decreased expression of CST6 mRNA (PMID 15467011)
- [ATP7A gene mutant form results in increased abundance of Copper] which results in decreased expression of CYP2B9 mRNA (PMID 15467011)
- [ATP7A gene mutant form results in increased abundance of Copper] which results in decreased expression of DDX49 mRNA (PMID 15467011)
- [ATP7A gene mutant form results in increased abundance of Copper] which results in decreased expression of DHCR24 mRNA (PMID 15467011)
- [ATP7A gene mutant form results in increased abundance of Copper] which results in decreased expression of DUSP18 mRNA (PMID 15467011)
- [ATP7A gene mutant form results in increased abundance of Copper] which results in decreased expression of DUSP6 mRNA (PMID 15467011)
- [ATP7A gene mutant form results in increased abundance of Copper] which results in decreased expression of EEF1B2 mRNA (PMID 15467011)
- [ATP7A gene mutant form results in increased abundance of Copper] which results in decreased expression of EIF1AX mRNA (PMID 15467011)
- [ATP7A gene mutant form results in increased abundance of Copper] which results in decreased expression of EIF6 mRNA (PMID 15467011)
- [ATP7A gene mutant form results in increased abundance of Copper] which results in decreased expression of FABP5 mRNA (PMID 15467011)
- [ATP7A gene mutant form results in increased abundance of Copper] which results in decreased expression of FXYD5 mRNA (PMID 15467011)
- [ATP7A gene mutant form results in increased abundance of Copper] which results in decreased expression of GART mRNA (PMID 15467011)
- [ATP7A gene mutant form results in increased abundance of Copper] which results in decreased expression of GDF15 mRNA (PMID 15467011)
- [ATP7A gene mutant form results in increased abundance of Copper] which results in decreased expression of GLUL mRNA (PMID 15467011)
- [ATP7A gene mutant form results in increased abundance of Copper] which results in decreased expression of GTF2H4 mRNA (PMID 15467011)
- [ATP7A gene mutant form results in increased abundance of Copper] which results in decreased expression of HILPDA mRNA (PMID 15467011)
- [ATP7A gene mutant form results in increased abundance of Copper] which results in decreased expression of HMGA1 mRNA (PMID 15467011)
- [ATP7A gene mutant form results in increased abundance of Copper] which results in decreased expression of HMGCS1 mRNA (PMID 15467011)
- [ATP7A gene mutant form results in increased abundance of Copper] which results in decreased expression of HSPA9 mRNA (PMID 15467011)
- [ATP7A gene mutant form results in increased abundance of Copper] which results in decreased expression of ID2 mRNA (PMID 15467011)
- [ATP7A gene mutant form results in increased abundance of Copper] which results in decreased expression of IDH3B mRNA (PMID 15467011)
- [ATP7A gene mutant form results in increased abundance of Copper] which results in decreased expression of IDI1 mRNA (PMID 15467011)
- [ATP7A gene mutant form results in increased abundance of Copper] which results in decreased expression of IFITM3 mRNA (PMID 15467011)
- [ATP7A gene mutant form results in increased abundance of Copper] which results in decreased expression of IL33 mRNA (PMID 15467011)
- [ATP7A gene mutant form results in increased abundance of Copper] which results in decreased expression of ISYNA1 mRNA (PMID 15467011)
- [ATP7A gene mutant form results in increased abundance of Copper] which results in decreased expression of ITSN1 mRNA (PMID 15467011)
- [ATP7A gene mutant form results in increased abundance of Copper] which results in decreased expression of KIF5B mRNA (PMID 15467011)
- [ATP7A gene mutant form results in increased abundance of Copper] which results in decreased expression of KRT13 mRNA (PMID 15467011)
- [ATP7A gene mutant form results in increased abundance of Copper] which results in decreased expression of KRT19 mRNA (PMID 15467011)
- [ATP7A gene mutant form results in increased abundance of Copper] which results in decreased expression of KRT4 mRNA (PMID 15467011)
- [ATP7A gene mutant form results in increased abundance of Copper] which results in decreased expression of KRT7 mRNA (PMID 15467011)
- [ATP7A gene mutant form results in increased abundance of Copper] which results in decreased expression of L1CAM mRNA (PMID 15467011)
- [ATP7A gene mutant form results in increased abundance of Copper] which results in decreased expression of LY6A mRNA (PMID 15467011)
- [ATP7A gene mutant form results in increased abundance of Copper] which results in decreased expression of LY6C2 mRNA (PMID 15467011)
- [ATP7A gene mutant form results in increased abundance of Copper] which results in decreased expression of MAL mRNA (PMID 15467011)
- [ATP7A gene mutant form results in increased abundance of Copper] which results in decreased expression of MAST2 mRNA (PMID 15467011)
- [ATP7A gene mutant form results in increased abundance of Copper] which results in decreased expression of MGST3 mRNA (PMID 15467011)
- [ATP7A gene mutant form results in increased abundance of Copper] which results in decreased expression of MIA2 mRNA (PMID 15467011)
- [ATP7A gene mutant form results in increased abundance of Copper] which results in decreased expression of MYBBP1A mRNA (PMID 15467011)
- [ATP7A gene mutant form results in increased abundance of Copper] which results in decreased expression of NOLC1 mRNA (PMID 15467011)
- [ATP7A gene mutant form results in increased abundance of Copper] which results in decreased expression of NOP14 mRNA (PMID 15467011)
- [ATP7A gene mutant form results in increased abundance of Copper] which results in decreased expression of NT5DC2 mRNA (PMID 15467011)
- [ATP7A gene mutant form results in increased abundance of Copper] which results in decreased expression of PA2G4 mRNA (PMID 15467011)
- [ATP7A gene mutant form results in increased abundance of Copper] which results in decreased expression of PAK2 mRNA (PMID 15467011)
- [ATP7A gene mutant form results in increased abundance of Copper] which results in decreased expression of PAQR7 mRNA (PMID 15467011)
- [ATP7A gene mutant form results in increased abundance of Copper] which results in decreased expression of PBK mRNA (PMID 15467011)
- [ATP7A gene mutant form results in increased abundance of Copper] which results in decreased expression of PEA15A mRNA (PMID 15467011)
- [ATP7A gene mutant form results in increased abundance of Copper] which results in decreased expression of PES1 mRNA (PMID 15467011)
- [ATP7A gene mutant form results in increased abundance of Copper] which results in decreased expression of PEX3 mRNA (PMID 15467011)
- [ATP7A gene mutant form results in increased abundance of Copper] which results in decreased expression of PGLYRP1 mRNA (PMID 15467011)
- [ATP7A gene mutant form results in increased abundance of Copper] which results in decreased expression of PHF24 mRNA (PMID 15467011)
- [ATP7A gene mutant form results in increased abundance of Copper] which results in decreased expression of PIP5K1B mRNA (PMID 15467011)
- [ATP7A gene mutant form results in increased abundance of Copper] which results in decreased expression of PLAA mRNA (PMID 15467011)
- [ATP7A gene mutant form results in increased abundance of Copper] which results in decreased expression of PRKAG1 mRNA (PMID 15467011)
- [ATP7A gene mutant form results in increased abundance of Copper] which results in decreased expression of PRKG2 mRNA (PMID 15467011)
- [ATP7A gene mutant form results in increased abundance of Copper] which results in decreased expression of PSMB3 mRNA (PMID 15467011)
- [ATP7A gene mutant form results in increased abundance of Copper] which results in decreased expression of RNF126 mRNA (PMID 15467011)
- [ATP7A gene mutant form results in increased abundance of Copper] which results in decreased expression of RRAD mRNA (PMID 15467011)
- [ATP7A gene mutant form results in increased abundance of Copper] which results in decreased expression of SCGB3A2 mRNA (PMID 15467011)
- [ATP7A gene mutant form results in increased abundance of Copper] which results in decreased expression of SFN mRNA (PMID 15467011)
- [ATP7A gene mutant form results in increased abundance of Copper] which results in decreased expression of SLC38A1 mRNA (PMID 15467011)
- [ATP7A gene mutant form results in increased abundance of Copper] which results in decreased expression of SMC2 mRNA (PMID 15467011)
- [ATP7A gene mutant form results in increased abundance of Copper] which results in decreased expression of SPAST mRNA (PMID 15467011)
- [ATP7A gene mutant form results in increased abundance of Copper] which results in decreased expression of SPRR1A mRNA (PMID 15467011)
